# Daimuron
KEGG compound C18427

Properties
Formula: C17H20N2O
Exact mass: 268.1576
Mol weight: 268.35

Classification
Pesticides > Pesticides > Herbicides > Phenylurea herbicides

Cross-references
CAS: 42609-52-9
PubChem: 124489101
